MNXR202301: reaction in the MetaNetX namespace

Reaction: UDP + erinacine Q2 + H(+) = UDP-alpha-D-glucose + 11-O-acetylcyathatriol
Mass and charge balanced.
Compounds:
- UDP (MNXM1102128; chebi:58223), C9H11N2O12P2, charge -3, SMILES O=C1C=CN([C@@H]2O[C@H](COP(=O)([O-])OP(=O)([O-])[O-])[C@@H](O)[C@H]2O)C(=O)N1
- erinacine Q2 (MNXM1378770; chebi:194356), C28H44O9, charge 0, SMILES CC(=O)O[C@@H]1C[C@@H]2C3=C(C(C)C)CC[C@]3(C)CC[C@@]2(C)[C@@H](O[C@@H]2O[C@H](CO)[C@@H](O)[C@H](O)[C@H]2O)C=C1CO
- H(+) (MNXM1; mnx:PROTON), H, charge 1, SMILES [H+]
- UDP-alpha-D-glucose (MNXM1364019; chebi:58885), C15H22N2O17P2, charge -2, SMILES O=C1C=CN([C@@H]2O[C@H](COP(=O)([O-])OP(=O)([O-])O[C@H]3O[C@H](CO)[C@@H](O)[C@H](O)[C@H]3O)[C@@H](O)[C@H]2O)C(=O)N1
- 11-O-acetylcyathatriol (MNXM1378768; chebi:194354), C22H34O4, charge 0, SMILES CC(=O)O[C@@H]1C[C@@H]2C3=C(C(C)C)CC[C@]3(C)CC[C@@]2(C)[C@@H](O)C=C1CO

The same reaction in each source database:
- Rhea 75587: 11-O-acetylcyathatriol + UDP-alpha-D-glucose = erinacine Q2 + UDP + H(+)
